References for The Amoebapore (Amoebapore) Family (TC 1.C.35)

Andersson, M., H. Gunne, B. Agerberth, A. Boman, T. Bergman, B. Olsson, A. Dagerlind, H. Wigzell, H.G. Boman, and G.H. Gudmundsson. (1996). NK-lysin, structure and function of a novel effector molecule of porcine T and NK cells. Vet Immunol Immunopathol 54: 123-126.
Andersson, M., H. Gunne, B. Agerberth, A. Boman, T. Bergman, R. Sillard, H. Jörnvall, V. Mutt, B. Olsson, and H. Wigzell (1995). NK-lysin, a novel effector peptide of cytotoxic T and NK cells. Structure and cDNA cloning of the porcine form, induction by interleukin 2, antibacterial and antitumour activity. EMBO J. 14: 1615-1625.
Bracha, R., Y. Nuchamowitz, M. Leippe and D. Mirelman (1999). Antisense inhibition of amoebapore expression in Entamoeba histolytica causes a decrease in amoebic virulence. Mol. Microbiol. 34: 463-472.
Dotiwala, F., S. Mulik, R.B. Polidoro, J.A. Ansara, B.A. Burleigh, M. Walch, R.T. Gazzinelli, and J. Lieberman. (2016). Killer lymphocytes use granulysin, perforin and granzymes to kill intracellular parasites. Nat. Med. 22: 210-216.
Fan, Y., Z. Feng, K. Fan, W. Yin, N. Sun, P. Sun, Y. Sun, and H. Li. (2023). [Procine recombinant NK-lysin inhibits hepatocellular carcinoma metastasis by downregulating FKBP3 and inhibiting oxidative phosphorylation and glycolysis: a proteomic analysis]. Nan Fang Yi Ke Da Xue Xue Bao 43: 1116-1126.
Hao, Y.J., R. Montiel, S. Abubucker, M. Mitreva, and N. Simões. (2010). Transcripts analysis of the entomopathogenic nematode Steinernema carpocapsae induced in vitro with insect haemolymph. Mol Biochem Parasitol 169: 79-86.
Hiraiwa, M., W.M. Campana, A.P. Mizisin, L. Mohiuddin, and J.S. O''Brien. (1999). Prosaposin: a myelinotrophic protein that promotes expression of myelin constituents and is secreted after nerve injury. Glia 26: 353-360.
Vaccaro, A.M., R. Salvioli, M. Tatti, and F. Ciaffoni. (1999). Saposins and their interaction with lipids. Neurochem Res 24: 307-314.
Zhai, Y. and M.H. Saier Jr. (2000). The amoebapore superfamily. Biochim. Biophys. Acta 1469: 87-99.